Proposed mechanism on cartilage repair and chondroprotective effects of IGF1-induced SMMSC-CM therapy
Conditioned medium of IGF1-induced synovial membrane mesenchymal stem cells increases chondrogenic and chondroprotective markers in chondrocyte inflammation. Marlina Marlina, et al. Biosci Rep. 2021 Jul 30;41(7):BSR20202038. PMC8255536, F4

SMMSCs secrete many growth factors, such as TGFβ1, FGF18, and BMP2 whose concentrations increase with the IGF1 induction. These factors are contained in the SMMSCs-CM. IL1β induces chondrocyte inflammation and triggers OA involving two different pathways: the NFκB and P38-MAPK. During inflammation, the NFκB protein plays a role in decreasing in SOX9 gene expression. SMMSCs treatment up-regulate SOX9 expression mainly through TGFβ1 action via SMAD2/SMAD3 pathway. SOX9 acts as an activator of COL2 gene, and an inhibitor of COL10. During IL1β-induced inflammation of chondrocytes in which MMP13 and ADAMTS4 are up-regulated through P38/MAPK pathway. SMMSCs treatments act in alleviating the OA symptoms through: (1) BMP2 down-regulates COL10; (2) FGFs, mainly through FGF18 that acts by inhibiting MMP13 and ADAMTS4 synthesis through P38/MAPK pathway. COL2 deposition results in healthy and elastic joint. Meanwhile, COL10 causes stiffness in the joint, which is one characteristic of OA.

Candidate Homo sapiens genes, from OCR of the figure and alias matching: IGF1, SOX9, BMP2, FGF18, IL13, MMP13, ADAMTS4
Candidate Mus musculus genes, from OCR of the figure and alias matching: Igf1, Sox9, Bmp2, Fgf18, Il13, Mmp13, Adamts4
